# AT1G61610
Organism: Arabidopsis thaliana

Ligands in cell-cell communication lists:
PAP3 (Purple acid phosphatase 3): listed by PlantPhoneDB; from IntAct